Pathway: heme O biosynthesis
Organism: Halalkalibacterium halodurans (strain ATCC BAA-125 / DSM 18197 / FERM 7344 / JCM 9153 / C-125) (Bacillus halodurans)

Class: Porphyrin-containing compound metabolism

Sub-pathway: heme O from protoheme
Step 1 of 1: Protoheme IX farnesyltransferase, gene ctaB (BH2616), UniProt Q9K9M9, EC 2.5.1.141
  heme b + (2E,6E)-farnesyl diphosphate + H2O = Fe(II)-heme o + diphosphate [RHEA:28070]
  Location: Cell membrane; Multi-pass membrane protein
  Function: Converts heme B (protoheme IX) to heme O by substitution of the vinyl group on carbon 2 of heme B porphyrin ring with a hydroxyethyl farnesyl side group.
  Evidence for the pathway: by sequence model
